EC 1.4.1.9: leucine dehydrogenase (BRENDA) (part 1 of 4)
Reaction: L-leucine + H2O + NAD+ = 4-methyl-2-oxopentanoate + NH3 + NADH + H+
Class: Oxidoreductases > Acting on the CH-NH2 group of donors > With NAD+ or NADP+ as acceptor
Synonyms: dehydrogenase, leucine, L-leucine dehydrogenase, L-leucine:NAD+ oxidoreductase, deaminating, LeuDH
BRENDA pathways: alanine metabolism; leucine metabolism
KEGG pathways: Alanine, aspartate and glutamate metabolism; Biosynthesis of secondary metabolites; Phenylalanine metabolism; Phenylalanine, tyrosine and tryptophan biosynthesis; Taurine and hypotaurine metabolism; Valine, leucine and isoleucine biosynthesis; Valine, leucine and isoleucine degradation
MetaCyc pathways: L-alanine degradation IV

Ohshima, T.; Wandrey, C.; Sugiura, M.; Soda, K. Screening of thermostable leucine and alanine dehydrogenases in thermophilic Bacillus strains (1985), Biotechnol. Lett., 7, 871-876.
Organisms: Bacillus sp. (in: Bacteria), Lysinibacillus sphaericus
Protein: DSM 405, DSM 730 and DSM 1521 [Bacillus sp. (in: Bacteria)]; DSM 462 [Lysinibacillus sphaericus]
Substrates and products: L-Leu + H2O + NAD+ <=> 4-methyl-2-oxopentanoate + NH3 + NADH [Lysinibacillus sphaericus, Bacillus sp. (in: Bacteria)]
Cofactors: NAD+ [Lysinibacillus sphaericus, Bacillus sp. (in: Bacteria)]; NADH [Lysinibacillus sphaericus, Bacillus sp. (in: Bacteria)]
Thermal stability: 75 °C (5 min, stable) [Lysinibacillus sphaericus, Bacillus sp. (in: Bacteria)]; 83 °C (5 min, 50% loss of activity) [Lysinibacillus sphaericus, Bacillus sp. (in: Bacteria)]

Kataoka, K.; Takada, H.; Tanizawa, K.; Yoshimura, T.; Esaki, N.; Ohshima, T.; Soda, K. Construction and characterization of chimeric enzyme consisting of an amino-terminal domain of phenylalanine dehydrogenase and a carboxy-terminal domain of leucine dehydrogenase (1994), J. Biochem., 116, 931-936.
Organisms: Geobacillus stearothermophilus
Substrates and products: L-Leu + H2O + NAD+ <=> 4-methyl-2-oxopentanoate + NH3 + NADH; substrate specificity of the chimeric enzyme consisting of an amino-terminal domain of phenylalanine dehydrogenase and a carboxy-terminal domain of leucine dehydrogenase
Cofactors: NAD+; NADH
Variants: chimeric enzyme consisting of an amino-terminal domain of phenylalanine dehydrogenase and a carboxy-terminal domain of leucine dehydrogenase containing the NAD+-binding region, the substrate specificity of the chimeric enzyme in the reductive amination is an admixture of those of the two parent enzymes
Subunits: dimer (2 * 40000, SDS-PAGE)
Molecular weight: MW of the chimeric enzyme consisting of an amino-terminal domain of phenylalanine dehydrogenase and a carboxy-terminal domain of leucine dehydrogenase is 72000 Da, determined by gel filtration; 40000 Da (2 * 40000, SDS-PAGE)
pH optimum: pH-optima for the chimeric enzyme consisting of an amino-terminal domain of phenylalanine dehydrogenase and a carboxy-terminal domain of leucine dehydrogenase
Thermal stability: 54 °C (pH 7.0-9.5, 60 min, chimeric enzyme consisting of an amino-terminal domain of phenylalanine dehydrogenase and a carboxy-terminal domain of leucine dehydrogenase, stable); 58 °C (pH 7.0-9.5, 60 min, chimeric enzyme consisting of an amino-terminal domain of phenylalanine dehydrogenase and a carboxy-terminal domain of leucine dehydrogenase, loss of activity)
Cloning: chimeric enzyme consisting of an amino-terminal domain of phenylalanine dehydrogenase and a carboxy-terminal domain of leucine dehydrogenase
Purification: chimeric enzyme consisting of an amino-terminal domain of phenylalanine dehydrogenase and a carboxy-terminal domain of leucine dehydrogenase

Zink, M.W.; Sanwal, B.D. L-Leucine dehydrogenase (Bacillus cereus) (1970), Methods Enzymol., 17A, 799-802.
Organisms: Bacillus cereus
Substrates and products: L-2-aminobutanoate + H2O + NAD+ -> 2-oxobutanoate + NH3 + NADH + H+; L-Ile + H2O + NAD+ <=> 3-methyl-2-oxopentanoate + NH3 + NADH; L-Leu + H2O + NAD+ <=> 4-methyl-2-oxopentanoate + NH3 + NADH; L-Val + H2O + NAD+ <=> 3-methyl-2-oxobutanoate + NH3 + NADH
Cofactors: NAD+; NADH
Inhibitors (-): PCMB; Sulfide
KM: 0.12 mM for NADH; 0.16 mM for NAD+; 2 mM for L-Val; 2.2 mM for 3-methyl-2-oxobutanoate; 5.2 mM for L-Ile; 6.2 mM for L-Leu; 13 mM for NH4+
pH optimum: 11.3 (oxidative deamination)
Storage: -20°C, 50% glycerol, stable for 1 year; -20°C, stable for over 1 month

Sanwal, B.D.; Zink, M.W. L-Leucine dehydrogenase of Bacillus cereus (1961), Arch. Biochem. Biophys., 94, 430-435.
Organisms: Bacillus cereus
Substrates and products: L-Leu + H2O + NAD+ <=> 4-methyl-2-oxopentanoate + NH3 + NADH (the equilibrium favors synthesis of L-Leu); L-Val + H2O + NAD+ -> 3-methyl-2-oxobutanoate + NH3 + NADH
Cofactors: no activity with NADPH; no activity with NADP+; NAD+; NADH
Inhibitors (-): PCMB (reversed by L-Cys); Sulfide (Na2S)
KM: 0.1 mM for NADH; 0.16 mM for NAD+; 2.2 mM for 3-methyl-2-oxobutanoate; 6.2 mM for L-Leu; 13 mM for NH4+
pH optimum: 11.3 (oxidative deamination)

Zink, M.W.; Sanwal, B.D. The distribution and substrate specificity of L-Leucine dehydrogenase (1962), Arch. Biochem. Biophys., 99, 72-77.
Organisms: Bacillus cereus, Bacillus mycoides, Bacillus niger, Bacillus pumilus, Bacillus subtilis, Lysinibacillus sphaericus, Priestia megaterium
Substrates and products: L-2-aminobutanoate + H2O + NAD+ <=> 2-oxobutanoate + NH3 + NADH + H+ [Bacillus subtilis, Lysinibacillus sphaericus, Bacillus cereus]; L-Ile + H2O + NAD+ <=> 3-methyl-2-oxopentanoate + NH3 + NADH [Bacillus subtilis, Lysinibacillus sphaericus, Bacillus cereus]; L-Leu + H2O + NAD+ <=> 4-methyl-2-oxopentanoate + NH3 + NADH [Bacillus subtilis, Priestia megaterium, Lysinibacillus sphaericus, Bacillus cereus, Bacillus pumilus, Bacillus mycoides, Bacillus niger]; L-norleucine + H2O + NAD+ -> 2-oxohexanoate + NH3 + NADH [Bacillus subtilis, Lysinibacillus sphaericus, Bacillus cereus]; L-Val + H2O + NAD+ <=> 3-methyl-2-oxobutanoate + NH3 + NADH [Bacillus subtilis, Lysinibacillus sphaericus, Bacillus cereus]
Cofactors: NAD+ [Bacillus subtilis, Priestia megaterium, Lysinibacillus sphaericus, Bacillus cereus, Bacillus pumilus, Bacillus mycoides, Bacillus niger]; NADH [Bacillus subtilis, Priestia megaterium, Lysinibacillus sphaericus, Bacillus cereus, Bacillus pumilus, Bacillus mycoides, Bacillus niger]
KM: 0.12 mM for NADH [Bacillus subtilis, Bacillus cereus]; 0.16 mM for NAD+ [Bacillus subtilis, Bacillus cereus]; 2.2 mM for 3-methyl-2-oxobutanoate [Bacillus subtilis, Bacillus cereus]; 3.3 mM for 3-methyl-2-oxobutanoate [Bacillus subtilis]; 5.2 mM for L-Ile [Bacillus subtilis, Bacillus cereus]; 6.2 mM for L-Leu [Bacillus subtilis, Bacillus cereus]; 13 mM for NH4+ [Bacillus subtilis, Bacillus cereus]; 20 mM for L-Val [Bacillus subtilis]
Source tissue: spore [Bacillus subtilis, Bacillus cereus]; vegetative [Bacillus subtilis, Bacillus cereus]

Schuette, H.; Hummel, W.; Tsai, H.; Kula, M.R. L-Leucine dehydrogenase from Bacillus cereus (1985), Appl. Microbiol. Biotechnol., 22, 306-317.
Organisms: Bacillus cereus
Substrates and products: L-2-aminobutanoate + H2O + NAD+ <=> 2-oxobutanoate + NH3 + NADH + H+; L-Ile + H2O + NAD+ <=> 3-methyl-2-oxopentanoate + NH3 + NADH; L-Leu + H2O + NAD+ <=> 4-methyl-2-oxopentanoate + NH3 + NADH; L-Met + H2O + NAD+ <=> 4-methylthio-2-oxobutyrate + NH3 + NADH + H+; L-norleucine + H2O + NAD+ <=> 2-oxohexanoate + NH3 + NADH; L-norvaline + H2O + NAD+ <=> 2-oxopentanoate + NH3 + NADH + H+; L-Val + H2O + NAD+ <=> 3-methyl-2-oxobutanoate + NH3 + NADH
Cofactors: no activity with NADPH; no activity with NADP+; NAD+; NADH
Inhibitors (-): HgCl2 (1 mM, 92% inhibition); KCN (1 mM, 43% inhibition); p-mercuribenzoate (1 mM, 75% inhibition)
KM: 0.034 mM for NADH; 0.34 mM for NAD+; 0.4 mM for 2-oxopentanoate; 0.45 mM for 4-methyl-2-oxopentanoate; 0.9 mM for 2-oxo-3-methylpentanoate; 1 mM for L-Ile; 1.2 mM for 2-Oxohexanoate; 1.5 mM for 2-oxobutanoate; 1.5 mM for L-Leu; 1.5 mM for L-norleucine; 2.1 mM for 3-methyl-2-oxobutanoate; 2.1 mM for 3-methylthio-2-oxobutanoate; 2.5 mM for L-Val; 2.9 mM for L-norvaline; 22 mM for L-2-aminobutanoate; 23 mM for L-Met
Specific activity: 57 µmol/min/mg
Subunits: octamer (8 * 39000, SDS-PAGE)
Molecular weight: 39000 Da (8 * 39000, SDS-PAGE); 310000 Da (gel filtration, equilibrium sedimenation)
pH optimum: 8.5 (reductive amination of 2-oxopentanoate and 3-methyl-2-oxobutanoate); 9-9.5 (reductive amination of 4-methyl-2-oxopentanoate, 2-oxopentanoate and 2-oxomethionine)
pH stability: 5.6-9.8 (25°C, 24 h, maximal loss of 12% of the activity)

Ohshima, T.; Nagata, S.; Soda, K. Purification and characterization of thermostable leucine dehydrogenase from Bacillus stearothermophilus (1985), Arch. Microbiol., 141, 407-411.
Organisms: Geobacillus stearothermophilus
Substrates and products: L-Ile + H2O + NAD+ <=> 3-methyl-2-oxopentanoate + NH3 + NADH (73% of the activity with L-Leu); L-Leu + H2O + NAD+ <=> 4-methyl-2-oxopentanoate + NH3 + NADH; L-Met + H2O + NAD+ -> 4-methylthio-2-oxobutyrate + NH3 + NADH + H+ (no activity); L-Val + H2O + NAD+ <=> 3-methyl-2-oxobutanoate + NH3 + NADH (98% of the activity with L-Leu)
Cofactors: no activity with NADPH; no activity with NADP+; NAD+; NADH
Inhibitors (-): Cu(CH3COO)2 (1 mM, 20% inhibition); Cu2+ (1 mM CuCl2, 22% inhibition); HgCl2 (0.01 M, 65% inhibition); Pb(CH3COO)2 (1 mM, 20% inhibition); PCMB (0.01 M, 50% inhibition)
Specific activity: 120 µmol/min/mg
Subunits: hexamer (6 * 49000, SDS-PAGE)
Molecular weight: 49000 Da (6 * 49000, SDS-PAGE); 300000 Da (gel filtration)
pH optimum: 8.8 (reductive amination of 3-methyl-2-oxobutanoate); 9.7 (reductive amination of 4-methyl-2-oxopentanoate); 11 (oxidative deamination of L-Leu)
Temperature optimum: 68-70 °C (oxidative amination of L-Leu)
Temperature range: 50-80 °C (50°C: 37% of maximal activity, 80°C: 55% of maximal activity, oxidative amination of L-Leu)
pH stability: 5.5-10 (55°C, 5 min, stable)
Thermal stability: 70 °C (20 min, enzyme retains full activity); 80 °C (5 min, substantial loss of activity)
Storage: 4°C, stable for at least 1 month

Livesey, G.; Lund, P. Isolation and characterization of leucine dehydrogenase from Bacillus subtilis (1988), Methods Enzymol., 166, 282-288.
Organisms: Bacillus subtilis
Substrates and products: 4-(methylsulfanyl)-2-oxobutanoate + NH3 + NADH + H+ <=> L-methionine + H2O + NAD+; L-2-aminobutanoate + H2O + NAD+ -> 2-oxobutanoate + NH3 + NADH + H+; L-Ile + H2O + NAD+ <=> 3-methyl-2-oxopentanoate + NH3 + NADH; L-Leu + H2O + NAD+ <=> 4-methyl-2-oxopentanoate + NH3 + NADH; L-Met + H2O + NAD+ <=> 4-methylthio-2-oxobutyrate + NH3 + NADH + H+; L-norleucine + H2O + NAD+ -> 2-oxohexanoate + NH3 + NADH; L-Val + H2O + NAD+ <=> 3-methyl-2-oxobutanoate + NH3 + NADH
Cofactors: NAD+; NADH
Inhibitors (-): L-Leu (competitive inhibition of the reductive amination of 4-methylthio-2-oxobutanoate); Mn2+ (inhibits oxidative deamination); NH4+ (inhibits oxidative deamination)
Ki: 1 mM for L-Leu (competitive inhibition of the reductive amination of 4-methylthio-2-oxobutanoate)
KM: 0.6 mM for 4-methyl-2-oxopentanoate; 0.9 mM for 2-oxo-3-methylpentanoate; 1.33 mM for L-Leu; 1.5 mM for NAD+; 2.4 mM for L-Ile; 3.3 mM for 3-methyl-2-oxobutanoate; 3.4 mM for L-Val; 6.7 mM for 4-(methylsulfanyl)-2-oxobutanoate; 25 mM for L-Met
Specific activity: 15.23 µmol/min/mg
pH optimum: 9.5 (reductive amination of 4-methyl-2-oxobutanoate); 11 (oxidative deamination of L-Leu)

Kaerst, U.; Schuette, H.; Baydoun, H.; Tsai, H. Purification and characterization of leucine dehydrogenase from the thermophile Bacillus caldolyticus (1989), J. Gen. Microbiol., 135, 1305-1313.
Organisms: [Bacillus] caldolyticus
Substrates and products: 2-oxo-3,3-dimethylbutanoate + NH3 + NADH -> L-2-amino-3,3-dimethylbutanoate + NAD+ + H2O; 4-(methylsulfanyl)-2-oxobutanoate + NH3 + NADH + H+ <=> L-methionine + H2O + NAD+; L-2-aminobutanoate + H2O + NAD+ <=> 2-oxobutanoate + NH3 + NADH + H+; L-Ile + H2O + NAD+ <=> 3-methyl-2-oxopentanoate + NH3 + NADH; L-Leu + H2O + NAD+ <=> 4-methyl-2-oxopentanoate + NH3 + NADH; L-Met + H2O + NAD+ -> 4-methylthio-2-oxobutyrate + NH3 + NADH + H+; L-norleucine + H2O + NAD+ <=> 2-oxohexanoate + NH3 + NADH; L-norvaline + H2O + NAD+ <=> 2-oxopentanoate + NH3 + NADH + H+; L-tert-Leu + H2O + NAD+ -> 3,3-dimethyl-2-oxobutanoate + NH3 + NADH; L-Val + H2O + NAD+ <=> 3-methyl-2-oxobutanoate + NH3 + NADH
Cofactors: NAD+; NADH
Inhibitors (-): HgCl2; p-mercuribenzoate; pyridoxal 5'-phosphate
KM: 0.036 mM for NADH; 0.18 mM for NAD+; 0.7 mM for 4-methyl-2-oxopentanoate; 0.7 mM for L-Ile; 0.81 mM for 2-oxopentanoate; 1.1 mM for L-Leu; 1.8 mM for L-tert-Leu; 1.9 mM for 2-oxo-3-methylpentanoate; 2 mM for L-Val; 2.1 mM for L-norleucine; 2.3 mM for L-norvaline; 2.4 mM for 3-methyl-2-oxobutanoate; 2.7 mM for 2-Oxohexanoate; 6.9 mM for 2-oxobutanoate; 8.1 mM for 4-(methylsulfanyl)-2-oxobutanoate; 8.9 mM for L-2-aminobutanoate; 19 mM for 2-oxo-3,3-dimethylbutanoate; 23 mM for L-Met
Subunits: octamer (8 * 39000, SDS-PAGE)
Molecular weight: 39000 Da (8 * 39000, SDS-PAGE); 313000 Da (non-denaturing PAGE); 325000 Da (gel filtration)
pH stability: 6.5-10.5 (30 min, 50% loss of activity)
Thermal stability: 80 °C (pH 7.5, 30 min, 50% loss of activity)
Storage: 4°C, 50 mM potassium phosphate, 1 mM dithioerythritol, pH 7.5, 15% loss of activity after 2 months
Organic solvents: 2-propanol (2 M, 4°C, 5% loss of activity after 2 months); acetonitrile (2 M, 4°C, 22% loss of activity after 3 d)

Ohshima, T.; Misono, H.; Soda, K. Properties of crystalline leucine dehydrogenase from Bacillus sphaericus (1978), J. Biol. Chem., 253, 5719-5725.
Organisms: Bacillus cereus, Bacillus subtilis, Brevibacillus brevis, Lysinibacillus sphaericus, Priestia megaterium, Bacillus pumilus
Protein: var. flavus [Bacillus pumilus]
Substrates and products: L-2-aminobutanoate + H2O + NAD+ <=> 2-oxobutanoate + NH3 + NADH + H+ [Bacillus subtilis, Bacillus cereus]; L-2-aminobutanoate + H2O + NAD+ <=> 2-oxobutanoate + NH3 + NADH + H+ (41% of the activity with L-Leu) [Lysinibacillus sphaericus]; L-2-aminobutanoate + H2O + NAD+ <=> 2-oxobutanoate + NH3 + NADH + H+ (14% of the activity with L-Leu) [Lysinibacillus sphaericus]; L-Ile + H2O + NAD+ <=> 3-methyl-2-oxopentanoate + NH3 + NADH [Bacillus subtilis, Bacillus cereus]; L-Ile + H2O + NAD+ <=> 3-methyl-2-oxopentanoate + NH3 + NADH (58% of the activity with L-Leu) [Lysinibacillus sphaericus]; L-Leu + H2O + 3-acetylpyridine-deamino-NAD+ -> 4-methyl-2-oxopentanoate + NH3 + 3-acetylpyridine-deamino-NADH (as effective as NAD+) [Lysinibacillus sphaericus]; L-Leu + H2O + 3-acetylpyridine-NAD+ -> 4-methyl-2-oxopentanoate + NH3 + 3-acetylpyridine-NADH (166% of the activity with NAD+) [Lysinibacillus sphaericus]; L-Leu + H2O + 3-pyridinealdehyde-NAD+ -> 4-methyl-2-oxopentanoate + NH3 + 3-pyridinealdehyde-NADH (19% of the activity with NAD+) [Lysinibacillus sphaericus]; L-Leu + H2O + deamino-NAD+ -> 4-methyl-2-oxopentanoate + NH3 + deamino-NADH (81% of the activity with NAD+) [Lysinibacillus sphaericus]; L-Leu + H2O + NAD+ <=> 4-methyl-2-oxopentanoate + NH3 + NADH [Brevibacillus brevis, Bacillus subtilis, Priestia megaterium, Lysinibacillus sphaericus, Bacillus cereus, Bacillus pumilus]; L-Leu + H2O + thionicotinamide-NAD+ -> 4-methyl-2-oxopentanoate + NH3 + thionicotinamide-NADH (21% of the activity with NAD+) [Lysinibacillus sphaericus]; L-norleucine + H2O + NAD+ -> 2-oxohexanoate + NH3 + NADH [Bacillus subtilis]; L-norleucine + H2O + NAD+ <=> 2-oxohexanoate + NH3 + NADH [Bacillus cereus]; L-norleucine + H2O + NAD+ <=> 2-oxohexanoate + NH3 + NADH (74% of the activity with L-Leu) [Lysinibacillus sphaericus]; L-tert-Leu + H2O + NAD+ -> 3,3-dimethyl-2-oxobutanoate + NH3 + NADH [Lysinibacillus sphaericus]; L-Val + H2O + NAD+ -> 3-methyl-2-oxobutanoate + NH3 + NADH [Bacillus subtilis, Bacillus cereus]; L-Val + H2O + NAD+ -> 3-methyl-2-oxobutanoate + NH3 + NADH (74% of the activity with L-Leu) [Lysinibacillus sphaericus]; the enzyme is B-stereospecific [Lysinibacillus sphaericus]; reductive amination proceeds through a sequential ordered ternary-binary mechanism [Lysinibacillus sphaericus]
Cofactors: NAD+ [Brevibacillus brevis, Bacillus subtilis, Priestia megaterium, Lysinibacillus sphaericus, Bacillus cereus, Bacillus pumilus]; NADH [Brevibacillus brevis, Bacillus subtilis, Priestia megaterium, Lysinibacillus sphaericus, Bacillus cereus, Bacillus pumilus]
Inhibitors (-): Co2+ (CoCl2) [Lysinibacillus sphaericus]; Cu2+ (CuSO4) [Lysinibacillus sphaericus]; D-2-aminobutanoate [Lysinibacillus sphaericus]; D-alloisoleucine [Lysinibacillus sphaericus]; D-Leu [Lysinibacillus sphaericus]; D-norleucine [Lysinibacillus sphaericus]; D-Norvaline [Lysinibacillus sphaericus]; D-Val [Lysinibacillus sphaericus]; HgCl2 [Bacillus cereus, Lysinibacillus sphaericus]; MgCl2 [Lysinibacillus sphaericus]; Na2S [Lysinibacillus sphaericus]; NAD+ (product inhibition) [Lysinibacillus sphaericus]; PCMB [Bacillus cereus, Lysinibacillus sphaericus]; pyridoxal 5'-phosphate [Lysinibacillus sphaericus]
Ki: 2.2 mM for D-Leu (inhibition of deamination of D-Leu) [Lysinibacillus sphaericus]; 3 mM for D-Norvaline (inhibition of deamination of D-Leu) [Lysinibacillus sphaericus]; 7.9 mM for D-alloisoleucine (inhibition of deamination of D-Leu) [Lysinibacillus sphaericus]; 9.4 mM for D-2-aminobutanoate (inhibition of deamination of D-Leu) [Lysinibacillus sphaericus]; 10.8 mM for D-Val (inhibition of deamination of D-Leu) [Lysinibacillus sphaericus]; 52.6 mM for D-norleucine (inhibition of deamination of D-Leu) [Lysinibacillus sphaericus]
KM: 0.31 mM for 4-methyl-2-oxopentanoate [Lysinibacillus sphaericus]; 0.39 mM for NAD+ [Lysinibacillus sphaericus]; 0.77 mM for 3-acetylpyridine-NAD+ [Lysinibacillus sphaericus]; 1 mM for L-Leu [Lysinibacillus sphaericus]; 1.4 mM for 3-methyl-2-oxobutanoate [Lysinibacillus sphaericus]; 1.7 mM for L-Val [Lysinibacillus sphaericus]; 1.7 mM for 2-oxopentanoate [Lysinibacillus sphaericus]; 1.8 mM for L-Ile [Lysinibacillus sphaericus]; 2.41 mM for 3-acetylpyridine-deamino-NAD+ [Lysinibacillus sphaericus]; 3.5 mM for L-norvaline [Lysinibacillus sphaericus]; 6.3 mM for L-norleucine [Lysinibacillus sphaericus]; 7 mM for 2-Oxohexanoate [Lysinibacillus sphaericus]; 7.7 mM for 2-oxobutanoate [Lysinibacillus sphaericus]; 10 mM for L-2-aminobutanoate [Lysinibacillus sphaericus]
Specific activity: 42.3 µmol/min/mg [Lysinibacillus sphaericus]
Subunits: hexamer (6 * 41000, SDS-PAGE) [Lysinibacillus sphaericus]
Molecular weight: 41000 Da (6 * 41000, SDS-PAGE) [Lysinibacillus sphaericus]; 245000 Da (equilibrium sedimentation) [Lysinibacillus sphaericus]
Crystal structure: crystallized by addition of ammonium sulfate [Lysinibacillus sphaericus]

Obermeier, N.; Poralla, K. Some physiological functions of the L-leucine dehydrogenase in Bacillus subtilis (1976), Arch. Microbiol., 109, 59-63.
Organisms: Bacillus subtilis
Protein: mutant which is constitutive for L-Leu dehydrogenase
Natural substrates and products: enzyme liberates ammonium ions from branched chain amino acids when supplied as the sole nitrogen source. It synthesizes from L-Ile, L-Leu, L-Val the branched chain alpha-oxo acids which are precursors of branched chain fatty acid biosynthesis
Substrates and products: L-Leu + H2O + NAD+ <=> 4-methyl-2-oxopentanoate + NH3 + NADH
Cofactors: NAD+; NADH

Ohshima, T.; Yamamoto, T.; Misono, H.; Soda, K. Leucine dehydrogenase of bacillus sphaericus: sulfhydryl groups and catalytic sites (1978), Agric. Biol. Chem., 42, 1739-1743.
Organisms: Lysinibacillus sphaericus
Substrates and products: L-Leu + H2O + NAD+ <=> 4-methyl-2-oxopentanoate + NH3 + NADH
Cofactors: NAD+; NADH
Inhibitors (-): HgCl2; PCMB

Hummel, W.; Schuette, H.; Kula, M.R. Leucine dehydrogenase from Bacillus sphaericus. Optimized production conditions and efficient method for its large-scale purification (1981), Eur. J. Appl. Microbiol. Biotechnol., 12, 22-27.
Organisms: Lysinibacillus sphaericus
Substrates and products: L-Leu + H2O + NAD+ <=> 4-methyl-2-oxopentanoate + NH3 + NADH
Cofactors: NAD+; NADH
Specific activity: 10 µmol/min/mg
Purification: large-scale

Nagata, S.; Tanizawa, K.; Esaki, N.; Sakamoto, Y.; Ohshima, T.; Tanaka, H.; Soda, K. Gene cloning and sequence determination of leucine dehydrogenase from Bacillus stearothermophilus and structural comparison with other NAD(P)+-dependent dehydrogenases (1988), Biochemistry, 27, 9056-9062.
Organisms: Geobacillus stearothermophilus
Substrates and products: L-Leu + H2O + NAD+ <=> 4-methyl-2-oxopentanoate + NH3 + NADH
Cofactors: NAD+; NADH
Specific activity: 112 µmol/min/mg
Subunits: x * 46903, calculation from nucleotide sequence
Molecular weight: 46903 Da (x * 46903, calculation from nucleotide sequence)
Cloning: expression in Escherichia coli

Schustolla, D.; Hustedt, H. Gene cloning and sequence determination of leucine dehydrogenase from Bacillus stearothermophilus and structural comparison with other NAD(P)+-dependent dehydrogenases (1989), DECHEMA Biotechnol. Conf., 3, 1097-1101.
Organisms: Bacillus cereus
Substrates and products: L-Leu + H2O + NAD+ <=> 4-methyl-2-oxopentanoate + NH3 + NADH
Cofactors: NAD+; NADH
Purification: affinity extraction

BRENDA reference 349671
Organisms: Bacillus subtilis, Bacillus subtilis 168M
Protein: 168M [Bacillus subtilis, Bacillus subtilis 168M]
Natural substrates and products: L-Leu + H2O + NAD+ -> 4-methyl-2-oxopentanoate + NH3 + NADH (the enzyme may have a function in spore germination) [Bacillus subtilis, Bacillus subtilis 168M]
Substrates and products: L-Leu + H2O + NAD+ <=> 4-methyl-2-oxopentanoate + NH3 + NADH [Bacillus subtilis, Bacillus subtilis 168M]
Cofactors: NAD+ [Bacillus subtilis]; NADH [Bacillus subtilis]
Source tissue: spore [Bacillus subtilis]; vegetative [Bacillus subtilis]

Oki, T.; Shirai, M. Antitumor activities of bacterial leucine dehydrogenase and glutaminase A (1973), FEBS Lett., 33, 286-288.
Organisms: Lysinibacillus sphaericus
Substrates and products: L-Leu + H2O + NAD+ <=> 4-methyl-2-oxopentanoate + NH3 + NADH; antitumor activity, the enzyme is highly inhibitory to Ehrlich ascites carcinoma cells
Cofactors: NAD+; NADH

Ohshima, T.; Soda, K. Modification of leucine dehydrogenase by pyridoxal 5'-phosphate (1984), Agric. Biol. Chem., 48, 349-354.
Organisms: Lysinibacillus sphaericus
Substrates and products: L-Leu + H2O + NAD+ <=> 4-methyl-2-oxopentanoate + NH3 + NADH; L-Val + H2O + NAD+ <=> 3-methyl-2-oxobutanoate + NH3 + NADH
Cofactors: NAD+; NADH
Inhibitors (-): pyridoxal 5'-phosphate (fully protected from inactivation only by NADH)
pH optimum: 9-9.5 (reductive amination of 4-methyl-2-oxopentanoate and 3-methyl-2-oxobutanoate, phosphopyridoxylated enzyme); 10.5-10.8 (oxidative deamination of L-Leu and L-Val, phosphopyridoxylated enzyme)

Oka, M.; Yang, Y.S.; Nagata, S.; Esaki, N.; Tanaka, H.; Soda, K. Overproduction of thermostable leucine dehydrogenase of Bacillus stearothermophilus and its one-step purification from recombinant cells of Escherichia coli (1989), Biotechnol. Appl. Biochem., 11, 307-311.
Organisms: Geobacillus stearothermophilus
Substrates and products: L-Leu + H2O + NAD+ <=> 4-methyl-2-oxopentanoate + NH3 + NADH
Cofactors: NAD+; NADH
Specific activity: 120 µmol/min/mg
pH stability: 6-11 (55°C, 10 min, stable)
Thermal stability: 55 °C (pH 6.0-11.0, 10 min, stable); 70 °C (30 min, retains full activity)
Storage: 4°C, buffer containing 0.02% sodium azide, stable for more than 1 year
Cloning: expression in Escherichia coli
Purification: one-step purification of recombinant enzyme

Soda, K.; Misono, H.; Mori, K.; Sakato, H. Crystalline L-leucine dehydrogenase (1971), Biochem. Biophys. Res. Commun., 44, 931-935.
Organisms: Lysinibacillus sphaericus
Substrates and products: L-2-aminobutanoate + H2O + NAD+ <=> 2-oxobutanoate + NH3 + NADH + H+; L-Ile + H2O + NAD+ <=> 3-methyl-2-oxopentanoate + NH3 + NADH; L-Leu + H2O + NAD+ <=> 4-methyl-2-oxopentanoate + NH3 + NADH; L-norleucine + H2O + NAD+ <=> 2-oxohexanoate + NH3 + NADH; L-Val + H2O + NAD+ -> 3-methyl-2-oxobutanoate + NH3 + NADH
Cofactors: no activity with NADP+; NAD+; NADH
KM: 0.4 mM for NAD+; 1.2 mM for L-Leu
Molecular weight: 280000 Da (equilibrium sedimentation)

Esaki, N.; Shimoi, H.; Yang, Y.S.; Tanaka, H.; Soda, K. Enantioselective synthesis of L-selenomethionine with leucine dehydrogenase (1989), Biotechnol. Appl. Biochem., 11, 312-317.
Organisms: Geobacillus stearothermophilus
Protein: recombinant enzyme expressed in Escherichia coli JM109 cells carrying the vector plasmid pICD212
Substrates and products: 2-oxo-4-methylselenobutyrate + NH3 + NADH -> L-selenomethionine + H2O + NAD+; L-Leu + H2O + NAD+ <=> 4-methyl-2-oxopentanoate + NH3 + NADH
Cofactors: NAD+; NADH
KM: 13 mM for 2-oxo-4-methylselenobutanoate
pH optimum: 9.7 (reductive amination of 2-oxo-4-methylselenobutanoate)
pH range: 8.7-10.7 (pH 8.7: about 65% of maximal activity, pH 10.7: about 45% of maximal activity, reductive amination of 2-oxo-4-methylselenobutanoate)
Application: synthesis (synthesis of L-selenomethionine from 2-oxo-4-methylselenobutanoate)

Kiba, N.; Hori, S.; Furusawa, M. Flow-injection determination of branched-chain L-amino acids with immobilized leucine dehydrogenase (1989), Anal. Chim. Acta, 218, 161-166.
Organisms: Bacillus cereus, Bacillus sp. (in: Bacteria)
Substrates and products: L-Leu + H2O + NAD+ <=> 4-methyl-2-oxopentanoate + NH3 + NADH [Bacillus cereus, Bacillus sp. (in: Bacteria)]
Cofactors: NAD+ [Bacillus cereus, Bacillus sp. (in: Bacteria)]; NADH [Bacillus cereus, Bacillus sp. (in: Bacteria)]
Inhibitors (-): Co2+ [Bacillus sp. (in: Bacteria)]; Cu2+ [Bacillus sp. (in: Bacteria)]
pH optimum: 11 (oxidative deamination of L-Leu) [Bacillus sp. (in: Bacteria)]
pH range: 10-11.5 (pH 10.0: about 40% of maximal activity, pH 11.5: about 80% of maximal activity, oxidative deamination of L-Leu) [Bacillus sp. (in: Bacteria)]
Temperature optimum: 50 °C [Bacillus sp. (in: Bacteria)]
Temperature range: 30-52 °C (30°C: about 45% of maximal activity, 48-52°C: maximal activity) [Bacillus sp. (in: Bacteria)]
Thermal stability: 52 °C (denaturation above) [Bacillus sp. (in: Bacteria)]
Storage: 4°C, 5 mM tetrasodium EDTA solution in phosphate buffer, 0.1 M, pH 7.0, stable for at least 2 months [Bacillus sp. (in: Bacteria)]
Application: analysis (flow-injection determination of branched-chain L-amino acids with immobilized leucine dehydrogenase) [Bacillus sp. (in: Bacteria)]

Warth, A.D. Heat stability of Bacillus cereus enzymes within spores and in extracts (1980), J. Bacteriol., 143, 27-34.
Organisms: Bacillus cereus
Substrates and products: L-Leu + H2O + NAD+ <=> 4-methyl-2-oxopentanoate + NH3 + NADH
Cofactors: NAD+; NADH
Source tissue: spore; vegetative
Thermal stability: 70 °C (10 min, 50% loss of activity, enzyme from cell extract); 94 °C (10 min, 50% loss of activity, enzyme from spores)

Shimoi, H.; Nagata, S.; Esaki, N.; Tanaka, H.; Soda, K. Leucine dehydrogenase of a thermophilic anaerobe, Clostridium thermoaceticum: gene cloning, purification and characterization (1987), Agric. Biol. Chem., 51, 3375-3381.
Organisms: Moorella thermoacetica
Substrates and products: L-2-aminobutanoate + H2O + NAD+ <=> 2-oxobutanoate + NH3 + NADH + H+ (11% of the activity with L-Leu); L-2-aminobutanoate + H2O + NAD+ <=> 2-oxobutanoate + NH3 + NADH + H+ (19% of the activity with L-Leu); L-Ile + H2O + NAD+ <=> 3-methyl-2-oxopentanoate + NH3 + NADH (88% of the activity with L-Leu); L-Leu + H2O + NAD+ <=> 4-methyl-2-oxopentanoate + NH3 + NADH; L-norleucine + H2O + NAD+ <=> 2-oxohexanoate + NH3 + NADH (15% of the activity with L-Leu); L-norvaline + H2O + NAD+ <=> 2-oxopentanoate + NH3 + NADH + H+; L-Val + H2O + NAD+ <=> 3-methyl-2-oxobutanoate + NH3 + NADH (93% of the activity with L-Leu); the enzyme is B-stereospecific
Cofactors: no activity with NADPH; no activity with NADP+; NAD+; NADH
KM: 0.8 mM for 4-methyl-2-oxopentanoate; 1 mM for 2-oxopentanoate; 1.5 mM for L-2-aminobutanoate; 2.3 mM for L-norleucine; 3.9 mM for L-Ile; 4 mM for 3-methyl-2-oxobutanoate; 5.6 mM for L-norvaline; 6.2 mM for 2-Oxohexanoate; 6.8 mM for L-Val; 7.3 mM for 2-oxobutanoate; 8.5 mM for L-Leu
Specific activity: 115 µmol/min/mg
Subunits: hexamer (6 * 56000, SDS-PAGE)
Molecular weight: 56000 Da (6 * 56000, SDS-PAGE); 350000 Da (gel filtration); 360000 Da (equilibrium sedimentation)
pH optimum: 9.5 (reductive amination of 3-methyl-2-oxobutanoate)
pH stability: 6-10 (55°C, 10 min, stable)
Thermal stability: 55 °C (pH 6.0-10.0, 10 min, stable); 75 °C (30 min, stable); 85 °C (5 min, substantial loss of activity)
Storage: 4°C, buffer containing 0.02% azide, stable for more than 1 year
Cloning: expression in Escherichia coli C600

Nagata, S.; Misono, H.; Nagasaki, S.; Esaki, N.; Tanaka, H.; Soda, K. Gene cloning, purification, and characterization of the highly thermostable leucine dehydrogenase of bacillus sp. (1990), J. Ferment. Bioeng., 69, 199-203.
Organisms: Bacillus sp. (in: Bacteria)
Protein: DSM 730
Substrates and products: L-Ile + H2O + NAD+ <=> 3-methyl-2-oxopentanoate + NH3 + NADH; L-Leu + H2O + NAD+ <=> 4-methyl-2-oxopentanoate + NH3 + NADH; L-Val + H2O + NAD+ -> 3-methyl-2-oxobutanoate + NH3 + NADH
Cofactors: no activity with NADPH; no activity with NADP+; NAD+; NADH
KM: 1.2 mM for NAD+; 2.8 mM for L-Leu
Specific activity: 110 µmol/min/mg
Subunits: hexamer (6 * 47000, SDS-PAGE)
Molecular weight: 47000 Da (6 * 47000, SDS-PAGE); 280000 Da (gel filtration)
pH optimum: 9.6 (reductive amination of 4-methyl-2-oxopentanoate); 11.3 (oxidative deamination of L-Leu)
pH stability: 5.4-10.3 (55°C, 10 min, stable)
Thermal stability: 55 °C (pH 5.4-10.3, 10 min, stable); 80 °C (10 min, stable)
Cloning: expression in Escherichia coli

Nagata, S.; Bakthavatsalam, S.; Galkin, A.G.; Asada, H.; Sakai, S.; Esaki, N.; Soda, K.; Ohshima, T.; Nagasaki, S.; Misono, H. Gene cloning, purification, and characterization of thermostable and halophilic leucine dehydrogenase from a halophilic thermophile, Bacillus licheniformis TSN9 (1995), Appl. Microbiol. Biotechnol., 44, 432-438.
Organisms: Bacillus licheniformis
Substrates and products: 2-oxopentanoate + NH3 + NADH + H+ <=> L-norvaline + H2O + NAD+; L-2-aminobutanoate + H2O + NAD+ <=> 2-oxobutanoate + NH3 + NADH + H+ (32% of the activity with L-Leu); L-Ala + H2O + NAD+ -> 2-oxopropanoate + NH3 + NADH (10% of the activity with L-Leu); L-Ile + H2O + NAD+ <=> 3-methyl-2-oxopentanoate + NH3 + NADH (72% of the activity with L-Leu); L-Leu + H2O + NAD+ <=> 4-methyl-2-oxopentanoate + NH3 + NADH; L-norleucine + H2O + NAD+ <=> 2-oxohexanoate + NH3 + NADH (7% of the activity with L-Leu); L-S-methylcysteine + H2O + NAD+ -> 3-methylthio-2-oxopropionate + NH3 + NADH (19% of the activity with L-Leu); L-Val + H2O + NAD+ <=> 3-methyl-2-oxobutanoate + NH3 + NADH (59% of the activity with L-Leu)
Cofactors: no activity with NADPH; no activity with NADP+; NAD+; NADH
Inhibitors (-): NADH (noncompetitive inhibition with respect to L-Leu)
KM: 1 mM for 4-methyl-2-oxopentanoate; 2.1 mM for L-Leu; 2.4 mM for 2-oxopentanoate; 3.3 mM for L-Ile; 3.8 mM for 3-methyl-2-oxobutanoate; 12.5 mM for L-Val; 330 mM for NH3
Subunits: octamer (8 * 44000, SDS-PAGE)
Molecular weight: 44000 Da (8 * 44000, SDS-PAGE); 360000 Da (gel filtration)
pH optimum: 8.6 (reductive amination of 3-methyl-2-oxobutanoate and 2-oxopentanoate); 9.3 (reductive amination of 4-methyl-2-oxopentanoate); 10.3 (oxidative deamination of L-Leu in presence of 1.0 M NaCl)
Thermal stability: 30 °C (10 mM potassium phosphate buffer, pH 7.4, 0.01% 2-mercaptoethanol, 1 mM EDTA, 1.0 M NaCl, stable for more than 6 months); 65 °C (1 h, in presence of 2.5 M NaCl, stable); 70 °C (1 h, complete loss of activity)
Cloning: cloned into Escherichia coli JM 109 with a vector plasmid pUC18